Target: branched chain amino acid transaminase 2
Class: enzyme
Family: Branched-chain-amino-acid transaminase
Genes: human BCAT2; mouse Bcat2; rat Bcat2

Ligands:
1. BAY-069 (inhibitor, inhibition; pIC50 6.8; human; PMID 36261130)
2. compound 27 [PMID: 26938474] (inhibitor, inhibition; pIC50 6.7; human; PMID 26938474)
3. compound 42 [PMID: 26938474] (inhibitor, inhibition; pIC50 5.8; human; PMID 26938474)